Source: MetaCyc pathway diagram

Processes:
1. ATP + methylphosphonate => α-D-ribose-1-methylphosphonate-5-triphosphate + adenine
   catalysed by: methylphosphonate degradation complex (PhnH, PhnG, PhnI, PhnL)
2. α-D-ribose-1-methylphosphonate-5-triphosphate + H2O => α-D-ribose-1-methylphosphonate 5-phosphate + H+ + diphosphate
   catalysed by: PhnM
3. α-D-ribose-1-methylphosphonate 5-phosphate + A(H2) + SAM => A + 5-phospho-α-D-ribose 1,2-cyclic phosphate + 5'-deoxyadenosine + H+ + methane + met
   catalysed by: PhnJ (needs or is activated by dithionite, a [4Fe-4S] iron-sulfur cluster)
4. H2O + 5-phospho-α-D-ribose 1,2-cyclic phosphate => D-ribofuranose 2,5-bisphosphate + H+
   catalysed by: Elen_0235
5. H2O + D-ribofuranose 2,5-bisphosphate => D-ribofuranose 5-phosphate + phosphate
   catalysed by: Elen_0235

This is the pathway methylphosphonate degradation II

Identifier: PWY-7399
